# PIM1 (Pim-1 proto-oncogene, serine/threonine kinase)

Organism: Homo sapiens
Source: PhosphoSitePlus kinase-substrate dataset
Notation: residue and position, then seven residues on each side, with modifiable residues in lower case

Substrates (37):
- ABCG2 (ATP binding cassette subfamily G member 2 (JR blood group)): T362 GEkKKKItVFKEISY (in vivo)
- AR (androgen receptor): T851 ACkRkNPtSCSRRFy in Hormone_recep (in vivo and in vitro); S215 SGRAREAsGAPtsSK in Androgen_recep (in vivo and in vitro); S220 EAsGAPtsSKDNyLG in Androgen_recep (in vivo)
- BAD (BCL2 associated agonist of cell death): S75 EIRsRHssyPAGtED in Bcl-2_BAD (in vivo)
- CAPZA1 (capping actin protein of muscle Z-line subunit alpha 1): S126 SWREsCDsALRAYVk in F-actin_cap_A (in vivo and in vitro); S106 DHLRkEAsDPQPEEA in F-actin_cap_A (in vivo and in vitro)
- CAPZB (capping actin protein of muscle Z-line subunit beta): S226 DMENkIRsTLNEIyF in F_actin_cap_B (in vivo and in vitro); T186 tNKsGsGtMNLGGsL in F_actin_cap_B (in vivo and in vitro); S192 GtMNLGGsLtRQMEk in F_actin_cap_B (in vivo and in vitro)
- CBX8 (chromobox 8): S196 PssPGDSsKKRGPKP (in vivo and in vitro)
- CDKN1A (cyclin dependent kinase inhibitor 1A): S146 GRkRRQtsMTDFyHs (in vitro); T145 QGRkRRQtsMTDFyH (in vivo and in vitro)
- CDKN1B (cyclin dependent kinase inhibitor 1B): T157 GIRkrPAtDDSSTQN (in vivo and in vitro); T198 PGLRRRQt_______ (in vivo and in vitro)
- CXCR4 (C-X-C motif chemokine receptor 4): S339 GkrGGHssVstEsEs (in vivo)
- DEPDC5 (DEP domain containing 5, GATOR1 subcomplex subunit): S1530 QQRRRRNstSSTNQN in DEPDC5_CTD (in vivo)
- DNM1L (dynamin 1L): S637 VPVARKLsAREQRDC (in vivo)
- EPAS1 (endothelial PAS domain protein 1): S435 GKAILPPsQPWATEL (in vivo)
- FOXO3 (forkhead box O3): T32 QsRPRsCtWPLQRPE (in vivo); S253 APRRRAVsMDNSNkY (in vivo)
- FOXP3 (forkhead box P3): S422 KkRsQRPsRCSNPTP (in vivo and in vitro)
- H3C1 (H3 clustered histone 1): S10 tkQtArkstGGkAPr in Histone (in vivo and in vitro)
- HBP1 (HMG-box transcription factor 1): S372 SAVYVLSsMARQRrA (in vivo and in vitro); S380 MARQRrAsLsCGGPG (in vivo and in vitro)
- HIF1A (hypoxia inducible factor 1 subunit alpha): T455 LAMsPLPtAEtPkPL (in vivo and in vitro)
- IRS1 (insulin receptor substrate 1): S1101 GCRRRHssEtFsStP (in vivo and in vitro)
- IRS2 (insulin receptor substrate 2): S1149 GGRRRHssEtFSsTt (in vitro)
- LDHA (lactate dehydrogenase A): S161 PkNrVIGsGCNLDsA (in vivo and in vitro); S319 EEARLkksADtLWGI in Ldh_1_C (in vitro)
- MAP3K5 (mitogen-activated protein kinase kinase kinase 5): S83 ATRGRGssVGGGSrR (in vivo and in vitro)
- MARK3 (microtubule affinity regulating kinase 3): T95 DKtQLNPtsLQKLFR in Pkinase (in vitro); T90 AIKIIDKtQLNPtsL in Pkinase (in vitro); S96 KtQLNPtsLQKLFRE in Pkinase (in vitro)
- MDM2 (MDM2 proto-oncogene): S186 RQRkRHksDsIsLsF (in vivo and in vitro); S166 SsRRRAIsEtEENsD (in vivo and in vitro)
- MYC (MYC proto-oncogene, bHLH transcription factor): S308 GHskPPHsPLVLkrC in Myc_N (in vitro)
- NDRG1 (N-myc downstream regulated 1): S330 LMRsRtAsGssVtsL (in vivo)
- NFATC1 (nuclear factor of activated T cells 1): S245 PSTsPRAsVTEEsWL (in vivo); S269 PCNKRKYsLNGRQPP (in vivo); T154 SSKRsPstATLsLPs (in vivo); S151 VLPSSKRsPstATLs (in vivo); S153 PSSKRsPstATLsLP (in vivo); T339 PVKsRkttLEQPPsV (in vivo); S335 GDGVPVKsRkttLEQ (in vitro); S256 EsWLGARssRPAsPC (in vivo); S257 sWLGARssRPAsPCN (in vitro); T338 VPVKsRkttLEQPPs (in vivo); S278 NGRQPPYsPHHsPTP (in vivo)
- NKX3-1 (NK3 homeobox 1): S186 TKRkQLssELGDLEK (in vitro); S195 LGDLEKHssLPALKE (in vitro); S196 GDLEKHssLPALKEE (in vitro); S185 KTKRkQLssELGDLE (in vitro); T89 AAPEEAEtLAEtEPE (in vitro)
- NOS3 (nitric oxide synthase 3): S633 WRRKRKEssNtDsAG in Flavodoxin_1 (in vivo and in vitro)
- POU5F1 (POU class 5 homeobox 1): S288 RRQKGKRsssDyAQR (in vitro); S289 RQKGKRsssDyAQRE (in vitro)
- PSMD2 (proteasome 26S subunit ubiquitin receptor, non-ATPase 2): S361 ENNrFGGsGsQVDsA (in vivo and in vitro)
- RELA (RELA proto-oncogene, NF-kB subunit): S276 sMQLRRPsDRELsEP in RHD_dimer (in vivo and in vitro)
- RUNX3 (RUNX family transcription factor 3): T155 ksFtLtItVFTNPTQ in Runt (in vivo); S149 GRSGRGksFtLtItV in Runt (in vivo); T151 SGRGksFtLtItVFT in Runt (in vivo); T153 RGksFtLtItVFTNP in Runt (in vivo)
- SKP2 (S-phase kinase associated protein 2): T417 WGIkCRLtLQkPSCL (in vitro, rat kinase); S64 sNLGHPEsPPRkRLk (in vitro, rat kinase); S72 PPRkRLkskGsDkDF (in vitro, rat kinase); T417 WGIkCRLtLQkPSCL (in vivo); S64 sNLGHPEsPPRkRLk (in vivo); S72 PPRkRLkskGsDkDF (in vivo)
- STAT5B (signal transducer and activator of transcription 5B): S731 TyMDQAPsPAVCPQA (in vitro)
- STK11 (serine/threonine kinase 11): S334 DTKDRWRsMtVVPYL (in vivo and in vitro)
- UHRF1 (ubiquitin like with PHD and ring finger domains 1): S311 DNPMRRKsGPSCKHC (in vivo and in vitro)
- YWHAZ (tyrosine 3-monooxygenase/tryptophan 5-monooxygenase activation protein zeta): S64 ssWRVVssIEQkTEG in 14-3-3 (in vivo and in vitro)
